Dazap1 (MGI:MGI:1917498)
GO-CAM causal activity model. Organism: Mus musculus.

Annotated activities:
- Dazap1 has RNA binding [PMID 11604102]
- Dazap1 has RNA stem-loop binding [PMID 15647502]
- Dazap1 acts causally upstream of or within positive regulation of mRNA splicing, via spliceosome [PMID 23636947]
- Dazap1 acts causally upstream of or within spermatogenesis (occurs in testis) [PMID 18669443]
- Dazap1 acts causally upstream of or within cell population proliferation (acts on population of fibroblast) [PMID 18669443]
- Dazap1 acts causally upstream of or within maternal placenta development (results in development of decidua) [PMID 18669443]
Other statements:
- Dazap1 (located in cytoplasm (part of spermatid)) [PMID 12185095]
- Dazap1 (located in cytoplasm (part of spermatocyte)) [PMID 12185095]
- Dazap1 (located in cytoplasm) [PMID 15700540]
- Dazap1 (located in nucleus (part of spermatid)) [PMID 12185095]
- Dazap1 (located in nucleus (part of spermatocyte)) [PMID 12185095]
- Dazap1 (located in nucleus) [PMID 15700540]